MNXR155621: Diacylglycerol kinase(18:2(9Z,12Z)/16:0)

Reaction: 1,2-Diacyl-sn-glycerol(18:2(9Z,12Z)/16:0) (MNXM1091552) + ATP (MNXM3) = 1-9,12-octadecadienoyl-2-hexadecanoyl-sn-glycerol-3-phosphate (MNXM1093562) + ADP (MNXM40333)
Not balanced or not checked.
Compounds:
- 1,2-Diacyl-sn-glycerol(18:2(9Z,12Z)/16:0) (MNXM1091552; biggM:12dgr182n6160)
- ATP (MNXM3; chebi:30616), C10H12N5O13P3, charge -4, SMILES NC1=NC=NC2=C1N=CN2[C@@H]1O[C@H](COP(=O)([O-])OP(=O)([O-])OP(=O)([O-])[O-])[C@@H](O)[C@H]1O
- 1-9,12-octadecadienoyl-2-hexadecanoyl-sn-glycerol-3-phosphate (MNXM1093562; biggM:pa182n6160)
- ADP (MNXM40333; chebi:456216), C10H12N5O10P2, charge -3, SMILES NC1=NC=NC2=C1N=CN2[C@@H]1O[C@H](COP(=O)([O-])OP(=O)([O-])[O-])[C@@H](O)[C@H]1O

The same reaction in each source database:
- BiGG DAGK_LNA_PALM_c (Diacylglycerol kinase(18:2(9Z,12Z)/16:0)): ADP C10H12N5O10P2 + H+ + 1-9,12-octadecadienoyl-2-hexadecanoyl-sn-glycerol-3-phosphate = ATP C10H12N5O13P3 + 1,2-Diacyl-sn-glycerol(18:2(9Z,12Z)/16:0)
